MNXR112046: R08502

Reaction: actinidine (MNXM10566) = (2E)-geraniol (MNXM740315)
Not balanced or not checked.
Compounds:
- actinidine (MNXM10566; chebi:2443), C10H13N, charge 0, SMILES CC1=C2CC[C@H](C)C2=CN=C1
- (2E)-geraniol (MNXM740315; chebi:17447), C10H18O, charge 0, SMILES CC(C)=CCC/C(C)=C/CO

The same reaction in each source database:
- KEGG R08502: Geraniol <=> Actinidine
- ModelSEED rxn12145 (R08502): Geraniol = Actinidine
